Compound: 16alpha,17-Dihydroxypregn-4-ene-3,20-dione cyclic acetal with 2-furyl methyl ketone
KEGG compound C14880

[Properties]
  Formula: C27H34O5
  Exact mass: 438.2406
  Mol weight: 438.5559

[Cross-references]
  CAS: 7148-96-1
  PubChem: 17395878
  ChEBI: 79407
  NIKKAJI: J2.790.509I
